# MSX1 (msh homeobox 1)

Organism: Homo sapiens
Source: TRRUST v2
Content: regulatory links found by sentence-based text mining and checked by hand

Activated targets (3):
- DLK1 (delta like non-canonical Notch ligand 1): PMID 18201699
- HEY1 (hes related family bHLH transcription factor with YRPW motif 1): PMID 18201699
- NOTCH3 (notch receptor 3): PMID 18201699

Repressed targets (1):
- DKK1 (dickkopf Wnt signaling pathway inhibitor 1): PMID 22455953

Targets, direction not stated (2):
- CGA (glycoprotein hormones, alpha polypeptide): PMID 18379900
- ZHX2 (zinc fingers and homeoboxes 2): PMID 22078940
